Snrnp70 (MGI:MGI:98341)
GO-CAM causal activity model. Organism: Mus musculus.

Annotated activities:
- Snrnp70 acts causally upstream of or within positive regulation of mRNA splicing, via spliceosome [PMID 23636947]
Other statements:
- Snrnp70 (located in nucleus) [PMID 18559850]